# ACSL6 (Long-chain-fatty-acid--CoA ligase 6, Q9UKU0), Homo sapiens

Lipid metabolism enzyme curated in SwissLipids (SLP:000000203). Curated reactions: 2.

- ATP + (E)-hexadec-2-enoate + CoA => AMP + (2E)-hexadecenoyl-CoA + diphosphate [RHEA:36140]
- CoA + ATP + hexadecanoate => hexadecanoyl-CoA + diphosphate + AMP [RHEA:30752]